Ortholog: alpha-N-acetylgalactosaminidase
KEGG ortholog K01204
Symbol: NAGA
EC: 3.2.1.49

Reactions catalysed:
H2O + Forssman antigen <=> N-Acetyl-D-galactosamine + Globoside (R05966)

Pathways:
Glycosphingolipid biosynthesis - globo and isoglobo series (map00603)
Metabolic pathways (map01100)
Lysosome (map04142)

Diseases:
Alpha-N-acetylgalactosaminidase deficiency (H00146)
Glycoproteinoses (H00422)

Functional classification:
Enzymes > 3. Hydrolases > 3.2  Glycosylases > 3.2.1  Glycosidases, i.e. enzymes that hydrolyse O- and S-glycosyl compounds > 3.2.1.49  alpha-N-acetylgalactosaminidase

Genes in model organisms:
Homo sapiens (human): NAGA
Mus musculus (house mouse): Naga
Drosophila melanogaster (fruit fly): CG5731, CG7997
Caenorhabditis elegans (nematode): gana-1
Rattus norvegicus (rat): Naga
Danio rerio (zebrafish): naga

Cross-references:
GO: 0008456

References:
Asfaw B et al. Degradation of blood group A glycolipid A-6-2 by normal and mutant human skin fibroblasts. J Lipid Res 39:1768-80 (1998) PMID:9741689
